Probable bifunctional chitinase/lysozyme (chiA, b3338, UniProt P13656); also called Chitinase, Lysozyme

Organism: Escherichia coli K-12 MG1655
EC: 3.2.1.14, 3.2.1.17
Location: Periplasm
General function: Involved in hydrolase activity, hydrolyzing O-glycosyl compounds
Specific function: Bifunctional enzyme with lysozyme/chitinase activity

Reactions
Chitin + Water <=> N-Acetyl-D-glucosaminide + Chitin
Chitin + Water => Chitobiose + Chitin
Chitin + Water => N-Acetyl-D-glucosamine + Chitin + N-Acetylglucosamine

Pathways
Amino sugar and nucleotide sugar metabolism I (PW000886); Amino sugar and nucleotide sugar metabolism II (PW000887); Amino sugar and nucleotide sugar metabolism III (PW000895); Amino sugar and nucleotide sugar metabolism (ec00520)

Metabolites
Chitin; Chitobiose; N-Acetyl-D-glucosamine; N-Acetylglucosamine; Water

Gene Ontology
Component: extracellular region
Function: binding; carbohydrate binding; catalytic activity; hydrolase activity; hydrolase activity, acting on glycosyl bonds; hydrolase activity, hydrolyzing O-glycosyl compounds
Process: carbohydrate metabolic process; metabolic process; primary metabolic process

References
PMID 2661540, PMID 9278503, PMID 10760150, PMID 16738553, PMID 10419961